MNXR100439: GT1a (homo sapiens) exchange

Reaction: GT1a (homo sapiens) [side 1] = GT1a (homo sapiens) [side 2]
Mass and charge balanced. Transport between compartments.
Compounds:
- GT1a (homo sapiens) (MNXM8693; biggM:gt1a_hs), C78H127N5O47*, charge -3, SMILES [*]C(=O)N[C@@H](CO[C@@H]1O[C@H](CO)[C@@H](O[C@@H]2O[C@H](CO)[C@H](O[C@@H]3O[C@H](CO)[C@H](O)[C@H](O[C@@H]4O[C@H](CO)[C@H](O)[C@H](O[C@]5(C(=O)[O-])C[C@H](O)[C@@H](NC(C)=O)C([C@H](O)[C@@H](CO)O[C@]6(C(=O)[O-])C[C@H](O)[C@@H](NC(C)=O)C([C@H](O)[C@H](O)CO)O6)O5)[C@H]4O)[C@H]3NC(C)=O)[C@H](O[C@]3(C(=O)[O-])C[C@H](O)[C@@H](NC(C)=O)C([C@H](O)[C@H](O)CO)O3)[C@H]2O)[C@H](O)[C@H]1O)[C@H](O)/C=C/CCCCCCCCCCCCC

The same reaction in each source database:
- BiGG EX_gt1a_hs_e (GT1a (homo sapiens) exchange): GT1a (homo sapiens) [model boundary] = GT1a (homo sapiens) [extracellular]
- BiGG GT1Ate (Gt1a hs transport): GT1a (homo sapiens) [extracellular] = GT1a (homo sapiens) [cytosol]
- BiGG GT1Atg (Gt1a hs intracellular transport): GT1a (homo sapiens) [Golgi] = GT1a (homo sapiens) [cytosol]
